# SNAP23
Organism: Homo sapiens

Complexes listed under this subunit:
1. STX11-SNAP23 SNARE complex: SNAP23, STX11 [SIGNOR]
2. SNARE complex (STX2, SNAP23): SNAP23, STX2 [CORUM, Compleat; PMID 10648404]
3. SNARE complex (STX4, SNAP23): SNAP23, STX4 [CORUM, Compleat; PMID 10961877]
4. SNARE complex (STX6, SNAP23): SNAP23, STX6 [CORUM, Compleat; PMID 11001914]
5. SNARE complex (SNAP23, STX1A): SNAP23, STX1A [CORUM, Compleat; PMID 12209004]
6. SNARE complex (STX4, SNAP23, VAMP1): SNAP23, VAMP1, STX4 [CORUM, Compleat; PMID 16920918]
7. Sro1p/Sec4p/Sec9p complex: SNAP23, RAB13, SNAP25, RAB8A, RAB10, LLGL1, STXBP5, LLGL2, RAB8B, STXBP5L [Compleat; PMID 16390997]